MOS (Homo sapiens): relations recorded in INOH
These relations were computed from reaction records, so a cited paper may support only one of the underlying steps. Where INOH names a whole class, such as kinases, every member is listed, tested or not.

MOS changes the state of AKT1 [PMID 13678960, 15996891, 16303314]; AKT2 [PMID 13678960, 15996891, 16303314]; AKT3 [PMID 13678960, 15996891, 16303314].
MOS controls phosphorylation of AKT1 [PMID 15996891, 16303314]; AKT2 [PMID 15996891, 16303314]; AKT3 [PMID 15996891, 16303314].